Possible Homo sapiens genes, matched automatically to the figure's text: GPR4, MSL1, MSI1, CDC42, RAC1, NRG1

Caption: The Ras, cAMP/PKA, and MSIL signaling pathways in C. neoformans. In C. neoformans, the Ras and cAMP/PKA signaling pathways appear to have limited interconnection in terms of their cellular functions. Most Ras-related phenotypes are mediated mainly through the Rac1- and Cdc24/Cdc42/Ste20 signaling cascades. Although the cAMP/PKA pathway responds to a variety of environmental cues, hardly any corresponding sensors are known, except for the Gpr4 GPCR that senses methionine for mating and capsule-inducing signals. Interestingly, both glucose starvation and glucose addition seem to activate the cAMP/PKA pathway, as laccase induction for melanin synthesis is triggered by glucose starvation in a cAMP/PKA-dependent manner, and a spike in cAMP levels is also observed when glucose is added to the glucose-starved cells. More kinases and transcription factors downstream of PKA remain to be discovered and characterized. Msl1 has roles as a subunit of the chromatin assembly factor (CAF-1) complex and as an adaptor/regulator of the cAMP/PKA (other hitherto unknown) signaling pathways for stress response, mating, and virulence factor regulation (e.g., melanin). Please refer to the text for more details on the regulatory mechanisms of the Ras, cAMP/PKA, and their related signaling pathways. Black arrows indicate positive regulation or activation, whereas red lines ending in circles indicate negative regulation or repression. Broken arrows or lines indicate potential but unclear regulation. Gray type indicates currently unidentified or uncharacterized.
Paper: Stress Signaling Pathways for the Pathogenicity of Cryptococcus. Yong-Sun Bahn, et al. Eukaryot Cell. 2013 Dec;12(12):1564-1577. PMC3889573, Fig 2
Pathway figure: Ras, cAMP/PKA, and MSIL signaling pathways in C
